Relations of Homo sapiens CCER1 in Comparative Toxicogenomics Database, through Pathway Commons

CCER1 is affected by 4,4'-sulfonyldiphenol [PMID 30616060]; benzo[a]pyrene [PMID 27901495]; copper(II) sulfate [PMID 19549813]; paracetamol [PMID 26690555]; valproic acid [PMID 29154799].